INSR
Organism: Homo sapiens
Identifier: P06213
Protein name: Insulin receptor

Regulation collected from pathway and interaction resources:
1. INSR (Insulin receptor) activates INSR [DIP, HINT, HPRD, HPRD-phos, InnateDB, IntAct, Kinexus, PhosphoSite, SIGNOR, dbPTM, iPTMnet, phosphoELM; PMID 16957736, 18278056, 23302862, 26853939, 12456798, 16271887, 16894147, 19394223, 2033070, 23935097, 25092300, 29512653, 30356040, 31436533, 31727777, 32483339, 35074483, 35177603, 35289328, 36171189, 36181268, 36310231, 38521788, 11401470, 16497976, 19901323, 7806540, 8496180, 8504096, 10340378, 10852715, 10940390, 11850117, 12707268, 1321605, 1658004, 8024702, 8393870, 8662806, 9000514, 92337603, 9506989, 10463939, 10805733, 10821852, 11163213, 14690593, 15135305, 1618780, 1645354, 1647198, 1654097, 1689998, 1715686, 2026614, 3166375, 7508445, 7929343, 2449432, 15951569, 17389395, 18083107]
2. INS (Insulin) activates INSR [CellCall, CellChatDB, CellPhoneDB, CellTalkDB, Cui2007, DIP, DLRP, Fantom5, Guide2Pharma, HINT, HPMR, HPRD, ICELLNET, IntAct, KEGG, REACH, Ramilowski2015, SIGNOR, SPIKE, SignaLink3, Sparser, UniProt, Wang, connectomeDB2020, iTALK, scConnect; PMID 2550426, 24633815, 11278498, 23302862, 25092300, 29512653, 30356040, 31436533, 31727777, 32483339, 35074483, 35177603, 35289328, 36171189, 36181268, 36310231, 1654905, 19752148, 19902173, 20332342, 21317886, 21743783, 22521887, 22832498, 23223021, 23304064, 23363978, 24296476, 26245346, 26374090, 29061371, 29069585, 29604334, 30197476, 31206703, 33293421, 34208786, 8393875, 16956584, 15870194, 18988627, 23331499]
3. PTPN1 (Tyrosine-protein phosphatase non-receptor type 1) activates (majority of sources) or inhibits INSR [Adhesome, CA1, Cui2007, DEPOD, DIP, DOMINO, HINT, HPRD, HPRD-phos, InnateDB, IntAct, KEGG, Kinexus, Lit-BM-17, NCI-PID, SIGNOR, SPIKE, SignaLink3, Wang; PMID 10592173, 10751417, 10807907, 11163213, 11506178, 11579209, 11726652, 12237455, 12612081, 12634852, 14722096, 15588987, 16271887, 16582879, 16926280, 17092689, 17159996, 17481567, 19029027, 21806020, 8702689, 8999839, 8826975, 9355745, 10852715, 11850117, 10066179, 1321126, 15192089, 15632081, 1599438, 8244979, 22124607, 23331499]
4. SHC1 (SHC-transforming protein 1) activates INSR [Adhesome, DIP, ELM, HINT, HPRD, LMPID, Lit-BM-17, SPIKE, Wang; PMID 10592173, 10803466, 11075717, 15629149, 7559507, 7685165, 9593725, 7537849, 8626723, 7499194, 10482988, 10764799, 10816433, 10896916, 10921922, 12237775, 8702728, 9083103, 9121430, 9446569, 9710204, 9741627, 17145710]
5. IRS1 (Insulin receptor substrate 1) activates INSR [Adhesome, BioGRID, DIP, ELM, HINT, HPRD, IntAct, LMPID, Lit-BM-17, REACH, SPIKE, Wang; PMID 10592173, 11606564, 12446583, 1385403, 16582879, 2159922, 7499194, 7935368, 8626379, 8662806, 10455177, 17167487, 7537849, 8626723, 10026153, 11781100, 15629149, 18767165, 28345670, 15718410, 25365322, 17145710]
6. GRB10 (Growth factor receptor-bound protein 10) inhibits INSR [BioGRID, DOMINO, HINT, HPRD, InnateDB, Lit-BM-17, SIGNOR, SPIKE, Wang; PMID 15664450, 9006901, 9506989, 12493740, 12551896, 19648926, 7479769, 8621530, 9369444, 10871840, 21659604]
7. PTPRF (Receptor-type tyrosine-protein phosphatase F) activates (majority of sources) or inhibits INSR [Adhesome, CellChatDB-cofactors, DEPOD, HPRD, KEGG, SIGNOR, SignaLink3, Wang; PMID 10592173, 11158333, 1321126, 7852302, 8732688, 8995282, 15588985, 10734133, 1303753, 19910497, 23331499]
8. PRKCA (Protein kinase C alpha type) activates INSR [Adhesome, BEL-Large-Corpus, HPRD, Kinexus, NetworKIN, PhosphoNetworks, PhosphoPoint, PhosphoSite, SIGNOR, Wang, iPTMnet, phosphoELM; PMID 2110001, 7926007, 8454604, 8463287, 92065884, 17570479, 1956339, 10819237, 12472845, 15212693]
9. PTPN2 (Tyrosine-protein phosphatase non-receptor type 2) inhibits (majority of sources) or activates INSR [Adhesome, DEPOD, HPRD, HPRD-phos, NCI-PID, SIGNOR, SignaLink3, Wang; PMID 12612081, 15192089, 10734133, 15588985, 15632081, 1373652, 23331499]
10. GRB14 (Growth factor receptor-bound protein 14) inhibits INSR [HINT, HPRD, Lit-BM-17, SIGNOR, SPIKE, Wang; PMID 16246733, 16582879, 16934761, 19648926, 11726652, 24535599]
11. IGF1R (Insulin-like growth factor 1 receptor) acts on INSR [HINT, HPRD, IntAct, NetworKIN, PhosphoPoint; PMID 26027733, 34591642, 35384245, 35660159, 7895674, 17570479]
12. PTPRA (Receptor-type tyrosine-protein phosphatase alpha) activates INSR [Kinexus, NCI-PID, Wang; PMID 10852715, 10940390, 11850117, 1321126, 1599438, 8244979]
13. SOCS3 (Suppressor of cytokine signaling 3) inhibits INSR [BioGRID, HINT, HPRD, REACH, Sparser, Wang; PMID 12560330, 11071852, 11325969, 21873554, 25352752, 25888955]
14. GAB1 (GRB2-associated-binding protein 1) activates INSR [Adhesome, HINT, HPRD; PMID 10734310, 10753869, 10978177, 9658397, 9890893]
15. IGF1 (Insulin-like growth factor 1) activates INSR [Baccin2019, CellCall, CellTalkDB, EMBRACE, Fantom5, HINT, KEGG, STRING, iTALK; PMID 23518924, 32196115, 26027733, 35660159, 8452530]
16. IGF2 (Insulin-like growth factor 2) activates INSR [CellCall, CellTalkDB, EMBRACE, Fantom5, HINT, HPMR, HPRD, Ramilowski2015, SIGNOR, Wang, connectomeDB2020, iTALK; PMID 9281335, 9722981, 33961781, 38521788, 972]
17. PTPN11 (Tyrosine-protein phosphatase non-receptor type 11) activates INSR [Adhesome, BioGRID, HINT, HPRD, IntAct, Wang; PMID 7493946, 8135823, 9593725, 9832615, 8895367]
18. PTPN6 (Tyrosine-protein phosphatase non-receptor type 6) activates or inhibits INSR [Adhesome, HPRD, SIGNOR; PMID 12468540, 7512963, 8114715, 8692915, 10734133]
19. CBL (E3 ubiquitin-protein ligase CBL) activates or inhibits INSR [Adhesome, HPRD, SIGNOR; PMID 10592173, 10635327, 11997497, 11498022]
20. SH2B2 (SH2B adapter protein 2) inhibits INSR [HPRD, Lit-BM-17, SIGNOR, Wang; PMID 10196204, 15031295, 17620296, 11498022]
21. ACP1 (Low molecular weight phosphotyrosine protein phosphatase) acts on INSR [DEPOD, HPRD; PMID 17353188, 9299573, 1304913]
22. CALM1 (Calmodulin-1) acts on INSR [CellTalkDB, Fantom5, HPRD, iTALK; PMID 32196115, 12153558, 8639568]
23. PTPN12 (Tyrosine-protein phosphatase non-receptor type 12) inhibits INSR [Adhesome, HPRD, SIGNOR; PMID 19167335, 8454633, 10734133]
24. SORBS1 (Sorbin and SH3 domain-containing protein 1) acts on INSR [Adhesome, CellTalkDB, Cellinker, Fantom5, HPRD, Ramilowski2015, SPIKE, Wang, iTALK; PMID 11374898, 9447983, 17145710]
25. TBK1 (Serine/threonine-protein kinase TBK1) acts on INSR [REACH, iPTMnet; PMID 19251743, 30223576, 30791439]
26. CALM2 (Calmodulin-2) acts on INSR [CellTalkDB, Fantom5, HPRD, iTALK; PMID 32196115, 12153558]
27. CALM3 (Calmodulin-3) acts on INSR [CellTalkDB, Fantom5, HPRD, iTALK; PMID 32196115, 12153558]
28. ENPP1 (Ectonucleotide pyrophosphatase/phosphodiesterase family member 1) inhibits INSR [CellChatDB-cofactors, HINT, HPRD, SIGNOR, Wang; PMID 10615944, 11289049]
29. MARCHF1 (E3 ubiquitin-protein ligase MARCHF1) inhibits INSR [BioGRID, SIGNOR; PMID 34603025, 27577745]
30. NAMPT (Nicotinamide phosphoribosyltransferase) activates INSR [EMBRACE, Fantom5, HPMR, Ramilowski2015, Wang, connectomeDB2020, iTALK; PMID 28490838, 15604363]
31. PRKCE (Protein kinase C epsilon type) activates (majority of sources) or inhibits INSR [HPRD, KEGG, PhosphoSite, REACH, Sparser, Wang, phosphoELM; PMID 28551355, 33411692]
32. PTK2 (Focal adhesion kinase 1) activates INSR [Adhesome, HPRD, PhosphoPoint; PMID 7529876, 9507031]
33. PTPRJ (Receptor-type tyrosine-protein phosphatase eta) inhibits INSR [SIGNOR; PMID 10734133, 1715686]
34. RASA1 (Ras GTPase-activating protein 1) activates INSR [Adhesome, HPRD, Wang; PMID 1331107, 9593725]
35. SOCS1 (Suppressor of cytokine signaling 1) inhibits INSR [BioGRID, HINT, HPRD, Wang; PMID 11342531, 15169905]
36. VAV1 (Proto-oncogene vav) activates INSR [Adhesome, HPRD; PMID 11094073, 7535775]
37. AHSG (Alpha-2-HS-glycoprotein) acts on INSR [CellTalkDB, Cellinker, Fantom5, HPRD, Ramilowski2015, connectomeDB2020, iTALK; PMID 7906861]
38. AHSG acts on INSR [Ramilowski2015; PMID 7906861]
39. ARF1 (ADP-ribosylation factor 1) acts on INSR [Adhesome, CellTalkDB, EMBRACE, Fantom5, HPRD, MPPI, Ramilowski2015, connectomeDB2020, iTALK; PMID 9197239]
40. CSK (Tyrosine-protein kinase CSK) acts on INSR [Adhesome, HPRD, PhosphoPoint, Wang; PMID 10026153]
41. DUSP3 (Dual specificity protein phosphatase 3) acts on INSR [DEPOD; PMID 1281549]
42. FURIN (Furin) activates INSR [SIGNOR; PMID 25527501]
43. GIP (Gastric inhibitory polypeptide) acts on INSR [CellTalkDB, EMBRACE, Fantom5, STRING, iTALK; PMID 32196115]
44. HRAS (GTPase HRas) acts on INSR [Adhesome, CellTalkDB, EMBRACE, Fantom5, HPRD, Ramilowski2015, Wang, connectomeDB2020, iTALK; PMID 3109943]
45. KL (Klotho) inhibits (majority of sources) or activates INSR [KEGG, SPIKE; PMID 17684529]
46. MAPK3 (Mitogen-activated protein kinase 3) acts on INSR [HPRD, InnateDB, PhosphoPoint; PMID 11409918]
47. MET (Hepatocyte growth factor receptor) acts on INSR [PhosphoSite, REACH; PMID 21777671]
48. PCSK6 (Proprotein convertase subtilisin/kexin type 6) activates INSR [SIGNOR; PMID 25527501]
49. PRKAA1+PRKAA2+PRKAB1+PRKAB2+PRKAG1+PRKAG2+PRKAG3 complex activates INSR [SIGNOR; PMID 22207502]
50. PRKAA2 (5'-AMP-activated protein kinase catalytic subunit alpha-2) activates INSR [SIGNOR; PMID 22207502]
51. PRKCD (Protein kinase C delta type) activates INSR [BioGRID, HPRD, PhosphoPoint, PhosphoSite, Wang, phosphoELM; PMID 11266508]
52. PTPN13 (Tyrosine-protein phosphatase non-receptor type 13) inhibits INSR [SIGNOR; PMID 15611135]
53. PTPN9 (Tyrosine-protein phosphatase non-receptor type 9) inhibits INSR [SIGNOR; PMID 16679294]
54. PTPRB (Receptor-type tyrosine-protein phosphatase beta) inhibits INSR [SIGNOR; PMID 10734133]
55. PTPRE (Receptor-type tyrosine-protein phosphatase epsilon) inhibits INSR [DEPOD, SIGNOR; PMID 15738637]
56. PTPRG (Receptor-type tyrosine-protein phosphatase gamma) activates INSR [SIGNOR; PMID 25624455]
57. PTPRH (Receptor-type tyrosine-protein phosphatase H) inhibits INSR [SIGNOR; PMID 10734133]
58. SOCS2 (Suppressor of cytokine signaling 2) inhibits INSR [HPRD, Wang; PMID 10453981]
59. SOCS7 (Suppressor of cytokine signaling 7) inhibits INSR [InnateDB, KEGG; PMID 16127460]
60. TNF (Tumor necrosis factor) inhibits INSR [REACH, Wang; PMID 24966659]
61. Signalling regulators without a cited paper, each inhibits INSR: AKT1 [Wang]; CISH [Cui2007, Wang]; PRKCB [HPRD, KEGG, PhosphoSite, phosphoELM]; SOCS4 [KEGG, Wang]
62. Signalling regulators without a cited paper, each activates INSR: IL6, PRKCQ, PRKD1 [Wang]; KITLG [KEGG]; RPS6KB1 [NCI-PID, Wang]
63. Signalling regulators without a cited paper, each acts on INSR: PRKCG [HPRD, PhosphoSite, phosphoELM]
64. SP1 (Transcription factor Sp1) induces transcription of INSR [ExTRI, ReMap, RegNetwork, TRED, TRRUST, DoRothEA confidence A; PMID 12665574, 12706836, 1311316, 15131018, 16707431, 18310298, 22033326, 7776968, 7983788]
65. HMGA1 (High mobility group protein HMG-I/HMG-Y) activates (majority of sources) or inhibits INSR [ExTRI, GEREDB, TRRUST, DoRothEA confidence D; PMID 11156965, 12665574, 16707431, 17434141, 17510394, 20335021, 20975707, 22355763]
66. CEBPB (CCAAT/enhancer-binding protein beta) induces transcription of INSR [ExTRI, RegNetwork, TRED, TRRUST, DoRothEA confidence A; PMID 12665574, 18310298, 8288055]
67. AR (Androgen receptor) induces transcription of INSR [ExTRI, HTRIdb; PMID 20417685, 20610535]
68. ESR2 (Estrogen receptor beta) represses transcription of INSR [ExTRI, GEREDB, TRRUST, DoRothEA confidence D; PMID 15862945, 22099628]
69. PPARG (Peroxisome proliferator-activated receptor gamma) represses transcription of INSR [ExTRI, GEREDB, NTNU.Curated, ReMap, DoRothEA confidence D; PMID 11334412, 18310298]
70. CEBPA (CCAAT/enhancer-binding protein alpha) induces transcription of INSR [ExTRI, NTNU.Curated, PAZAR, ReMap, TRRUST, DoRothEA confidence A; PMID 8288055]
71. E2F1 (Transcription factor E2F1) induces transcription of INSR [ExTRI, NTNU.Curated, PAZAR, DoRothEA confidence D; PMID 19703789]
72. FOXP3 (Forkhead box protein P3) regulates transcription of INSR [HTRIdb; PMID 20554955]
73. MYC (Myc proto-oncogene protein) induces transcription of INSR [DoRothEA-A, HOCOMOCO, HTRI, HTRIdb, JASPAR, ReMap, RegNetwork, TRED, DoRothEA confidence A; PMID 12695333]
74. NR3C1 (Glucocorticoid receptor) induces transcription of INSR [ExTRI, NTNU.Curated; PMID 7815387]
75. NUCKS1 (Nuclear ubiquitous casein and cyclin-dependent kinase substrate 1) induces transcription of INSR [GOA; PMID 26205492]
76. hsa-miR-15b targets the mRNA of INSR [miRTarBase; PMID 26179126]
77. hsa-miR-195-5p targets the mRNA of INSR [miRTarBase; PMID 25240198]
78. 11640390 inhibits INSR [SIGNOR; PMID 24712877]
79. Small molecules without a cited paper, each acts on INSR: 3385, 41867, 57379345 [CancerDrugsDB]
80. Phosphorylation at Tyr992 by INSR [HPRD, KEA, PhosphoSite, SIGNOR, phosphoELM; PMID 1658004, 8024702, 8504096, 3166375]
81. Dephosphorylation at Tyr999 by PTPN1 [DEPOD; PMID 11163213, 11579209, 12237455, 12634852, 14722096, 15588987, 16271887, 16582879, 17159996, 17481567, 8826975, 8999839]; PTPRJ [SIGNOR; PMID 10734133, 1715686]; PTPN12 [SIGNOR; PMID 10734133, 8454633]; PTPRF [SIGNOR; PMID 10734133, 1303753]; PTPN2 [HPRD, SIGNOR; PMID 15632081, 10734133]; PTPN9 [SIGNOR; PMID 16679294]; PTPRE [SIGNOR; PMID 15738637]; PTPRB [SIGNOR; PMID 10734133]; PTPN6 [SIGNOR; PMID 10734133]; PTPRH [SIGNOR; PMID 10734133]; PTPN13 [SIGNOR; PMID 15611135]; PTPRG [SIGNOR; PMID 25624455]
82. Phosphorylation at Tyr999 by INSR [BEL-Large-Corpus, HPRD, KEA, Li2012, PhosphoSite, RLIMS-P, SIGNOR, phosphoELM; PMID 10340378, 10852715, 1658004, 8393870, 8496180, 8662806, 15212693, 25259572, 3166375, 8024589]; PTPN2 [NCI-PID, SIGNOR; PMID 10734133, 12612081, 15192089, 15632081]; PTPRJ [SIGNOR; PMID 10734133, 1715686]; PTPN12 [SIGNOR; PMID 10734133, 8454633]; PTPRF [SIGNOR; PMID 10734133, 1303753]; PTPN9 [SIGNOR; PMID 16679294]; PTPRE [SIGNOR; PMID 15738637]; PTPRB [SIGNOR; PMID 10734133]; PTPN6 [SIGNOR; PMID 10734133]; PTPRH [SIGNOR; PMID 10734133]; PTPN13 [SIGNOR; PMID 15611135]; PTPRG [SIGNOR; PMID 25624455]
83. Phosphorylation at Tyr1011 by INSR [KEA, PhosphoSite, SIGNOR, phosphoELM; PMID 12707268, 3166375]
84. Phosphorylation at Ser1062 by PRKCA [HPRD, KEA, PhosphoSite, SIGNOR, phosphoELM; PMID 7926007]
85. Phosphorylation at Ser1064 by PRKCA [HPRD, KEA, PhosphoNetworks, PhosphoSite, SIGNOR, phosphoELM; PMID 7926007]
86. Dephosphorylation at Tyr1173 by PTPN1 [HPRD; PMID 16582879]
87. Phosphorylation at Tyr1173 by INSR [PhosphoSite]
88. Dephosphorylation at Tyr1177 by PTPN1 [HPRD; PMID 16582879]
89. Phosphorylation at Tyr1177 by INSR [PhosphoSite]
90. Dephosphorylation at Tyr1178 by PTPN1 [HPRD; PMID 16582879]
91. Phosphorylation at Tyr1178 by INSR [PhosphoSite]
92. Dephosphorylation at Tyr1185 by PTPN1 [DEPOD, HPRD, SIGNOR; PMID 11163213, 11579209, 12237455, 12634852, 14722096, 15588987, 16271887, 16582879, 17159996, 17481567, 8826975, 8999839]; PTPRJ [SIGNOR; PMID 10734133, 1715686]; PTPN12 [SIGNOR; PMID 10734133, 8454633]; PTPRF [SIGNOR; PMID 10734133, 1303753]; PTPN9 [SIGNOR; PMID 16679294]; PTPRE [SIGNOR; PMID 15738637]; PTPRB [SIGNOR; PMID 10734133]; PTPN6 [SIGNOR; PMID 10734133]; PTPRH [SIGNOR; PMID 10734133]; PTPN2 [SIGNOR; PMID 10734133]; PTPN13 [SIGNOR; PMID 15611135]
93. Phosphorylation at Tyr1185 by PTPN1 [KEA, NCI-PID, SIGNOR; PMID 10852715, 10066179, 11579209, 12612081, 1321126, 15192089, 15632081, 1599438, 16582879, 8244979]; INSR [HPRD, KEA, Li2012, PhosphoSite, RLIMS-P, SIGNOR, phosphoELM; PMID 16497976, 7806540, 10852715, 19542202, 2449432]; PTPN2 [NCI-PID, SIGNOR; PMID 10734133, 12612081, 15192089, 15632081]; PTPRA [KEA, NCI-PID; PMID 10852715, 1321126, 1599438, 8244979]; PTPRJ [SIGNOR; PMID 10734133, 1715686]; PTPN12 [SIGNOR; PMID 10734133, 8454633]; PTPRF [SIGNOR; PMID 10734133, 1303753]; PTPN9 [SIGNOR; PMID 16679294]; PTPRE [SIGNOR; PMID 15738637]; PTPRB [SIGNOR; PMID 10734133]; PTPN6 [SIGNOR; PMID 10734133]; PTPRH [SIGNOR; PMID 10734133]; PTPN13 [SIGNOR; PMID 15611135]; MET [PhosphoSite]
94. Dephosphorylation at Tyr1189 by PTPN1 [DEPOD, HPRD, SIGNOR; PMID 11163213, 11579209, 12237455, 12634852, 14722096, 15588987, 16271887, 16582879, 17159996, 17481567, 8826975, 8999839, 22124607]; PTPN2 [DEPOD, HPRD, SIGNOR; PMID 10734133, 12612081, 15192089, 15588985, 30230471]; PTPRJ [SIGNOR; PMID 10734133, 1715686]; PTPN12 [SIGNOR; PMID 10734133, 8454633]; PTPRF [SIGNOR; PMID 10734133, 1303753]; PTPN9 [SIGNOR; PMID 16679294]; PTPRE [SIGNOR; PMID 15738637]; PTPRB [SIGNOR; PMID 10734133]; PTPN6 [SIGNOR; PMID 10734133]; PTPRH [SIGNOR; PMID 10734133]; PTPN13 [SIGNOR; PMID 15611135]; PTPRG [SIGNOR; PMID 25624455]
95. Phosphorylation at Tyr1189 by INSR [BEL-Large-Corpus, HPRD, KEA, Li2012, PhosphoSite, REACH, RLIMS-P, SIGNOR, phosphoELM; PMID 16497976, 19901323, 7806540, 11850117, 9506989, 15212693, 21346174, 2449432, 25259572, 25888955, 26245346]; PTPN1 [KEA, NCI-PID, SIGNOR; PMID 11850117, 10066179, 11579209, 12612081, 1321126, 15192089, 15632081, 1599438, 16582879, 8244979]; PTPN2 [NCI-PID, SIGNOR; PMID 10734133, 12612081, 15192089, 15632081]; PTPRA [KEA, NCI-PID; PMID 11850117, 1321126, 1599438, 8244979]; PTPRJ [SIGNOR; PMID 10734133, 1715686]; PTPN12 [SIGNOR; PMID 10734133, 8454633]; PTPRF [SIGNOR; PMID 10734133, 1303753]; PTPN9 [SIGNOR; PMID 16679294]; PTPRE [SIGNOR; PMID 15738637]; PTPRB [SIGNOR; PMID 10734133]; PTPN6 [SIGNOR; PMID 10734133]; PTPRH [SIGNOR; PMID 10734133]; PTPN13 [SIGNOR; PMID 15611135]; PTPRG [SIGNOR; PMID 25624455]
96. Dephosphorylation at Tyr1190 by PTPN1 [DEPOD, SIGNOR; PMID 11163213, 11579209, 12237455, 12634852, 14722096, 15588987, 16271887, 16582879, 17159996, 17481567, 8826975, 8999839, 22124607]; PTPN2 [DEPOD, HPRD, SIGNOR; PMID 10734133, 12612081, 15192089, 15588985, 1373652, 30230471]; PTPRJ [SIGNOR; PMID 10734133, 1715686]; PTPRF [SIGNOR; PMID 10734133, 1303753]; PTPN9 [SIGNOR; PMID 16679294]; PTPN12 [SIGNOR; PMID 10734133]; PTPRE [SIGNOR; PMID 15738637]; PTPRB [SIGNOR; PMID 10734133]; PTPN6 [SIGNOR; PMID 10734133]; PTPRH [SIGNOR; PMID 10734133]; PTPN13 [SIGNOR; PMID 15611135]; PTPRG [SIGNOR; PMID 25624455]
97. Phosphorylation at Tyr1190 by INSR [BEL-Large-Corpus, HPRD, KEA, Li2012, PhosphoSite, REACH, RLIMS-P, SIGNOR, phosphoELM; PMID 16497976, 19901323, 7806540, 11850117, 9506989, 15212693, 1846000, 1848075, 19497423, 2449432, 24695399, 25138272, 25888955, 3518947]; PTPN1 [KEA, NCI-PID, SIGNOR; PMID 11850117, 10066179, 11579209, 12612081, 1321126, 15192089, 15632081, 1599438, 16582879, 8244979]; PTPN2 [NCI-PID, SIGNOR; PMID 10734133, 12612081, 1373652, 15192089, 15632081]; PTPRA [KEA, NCI-PID; PMID 11850117, 1321126, 1599438, 8244979]; PTPRJ [SIGNOR; PMID 10734133, 1715686]; PTPRF [SIGNOR; PMID 10734133, 1303753]; PTPN9 [SIGNOR; PMID 16679294]; PTPN12 [SIGNOR; PMID 10734133]; PTPRE [SIGNOR; PMID 15738637]; PTPRB [SIGNOR; PMID 10734133]; PTPN6 [SIGNOR; PMID 10734133]; PTPRH [SIGNOR; PMID 10734133]; PTPN13 [SIGNOR; PMID 15611135]; PTPRG [SIGNOR; PMID 25624455]
98. Phosphorylation at Ser1302 by INSR [PhosphoSite]
99. Phosphorylation at Ser1314 by INSR [HPRD, KEA, PhosphoSite; PMID 9000514]
100. Phosphorylation at Ser1336 by INSR [PhosphoSite]
101. Phosphorylation at Tyr1343 by INSR [PhosphoSite]
102. Phosphorylation at Ser1348 by INSR [HPRD, KEA, PhosphoSite, RLIMS-P, phosphoELM; PMID 9000514, 11401470]
103. Phosphorylation at Tyr1349 by INSR [PhosphoSite]
104. Phosphorylation at Tyr1355 by INSR [BEL-Large-Corpus, HPRD, KEA, PhosphoSite, RLIMS-P, SIGNOR, phosphoELM; PMID 11401470, 19901323, 10940390, 1321605, 92337603, 15212693, 1654097, 1689998, 3166375]; PTPRA [KEA, NCI-PID; PMID 10940390, 1321126, 1599438, 8244979]
105. Phosphorylation at Tyr1361 by INSR [BEL-Large-Corpus, HPRD, KEA, PhosphoSite, SIGNOR, phosphoELM; PMID 11401470, 19901323, 10940390, 1321605, 92337603, 15212693, 3166375]; PTPRA [KEA, NCI-PID; PMID 10940390, 1321126, 1599438, 8244979]
106. Phosphorylation at Thr1362 by PRKCA [HPRD, KEA, PhosphoSite, SIGNOR; PMID 8463287]
107. Phosphorylation at Thr1375 by PRKCA [BEL-Large-Corpus, HPRD, KEA, PhosphoSite, phosphoELM; PMID 17570479, 1956339, 2110001, 8454604, 92065884, 15212693]; PRKCB [HPRD, PhosphoSite, phosphoELM]; PRKCG [HPRD, PhosphoSite, phosphoELM]; PRKCD [HPRD, PhosphoSite, phosphoELM]; PRKCE [HPRD, PhosphoSite, phosphoELM]
108. Binding partners, no direction known: GRB2 [Adhesome, Wang; PMID 9083103]; MAPK1 [Adhesome, InnateDB; PMID 11409918]; STAT3 [Adhesome, InnateDB; PMID 16382134]

Intercellular roles and location: adhesion, cell adhesion, cell surface, extracellular, intracellular, ligand regulator, plasma membrane, plasma membrane transmembrane, receptor, transmembrane
SIGNOR pathways: AMPK Signaling; Adipogenesis; GLP-1 and GIP receptor signaling in PDAC; Insulin Signaling; Leptin Signaling; Luminal Breast Cancer; MTOR Signaling
NetPath pathways: Epidermal growth factor receptor (EGFR)
SignaLink pathways: Receptor tyrosine kinase